Pathway figure: Oridonin regulates multi-signaling pathways to display corresponding multifunctional effects
Paper: Discovery and development of natural product oridonin-inspired anticancer agents. Ye Ding, et al. Eur J Med Chem. ;122:102-117. PMC5003635, F3
Candidate Homo sapiens genes, from OCR of the figure and alias matching: BAX, KEAP1, APAF1
Candidate Mus musculus genes, from OCR of the figure and alias matching: Bax, Keap1, Apaf1, 106821731

Caption: Oridonin regulates multi-signaling pathways to display corresponding multifunctional effects. A) and B). At low concentrations, oridonin regulates Keap1-Nrf2-ARE and NF-κB pathways to exert cytoprotective and anti-inflammatory effects. C). Elevated concentrations of oridonin inhibit proliferation and induce apoptosis by regulating ROS-mediated and other signaling pathways. These paradoxical activities may be correlated with partial signaling pathway modulation in different cell conditions and depend upon the dosage of treatment.
